Organism: Homo sapiens

Regulation collected from pathway and interaction resources:
Binding partners, no direction known: EHMT2 [HINT, HPRD, SPIKE; PMID 33961781, 16189514]; GMCL1 [HINT, HuRI, IntAct; PMID 33961781, 32296183]

Intercellular roles and location: intracellular

Target: XAGE2
Identifier: Q96GT9
Protein name: X antigen family member 2